IL18R 1/AP
Organism: Homo sapiens

Ligands in cell-cell communication lists:
1. interleukin 18 (IL18): listed by Kirouac 2010